MNXR182741: TrnRxn_cpd09225

Reaction: boric acid [side 1] = boric acid [side 2]
Mass and charge balanced. Transport between compartments.
Compounds:
- boric acid (MNXM730893; chebi:33118), H3BO3, charge 0, SMILES [H]OB(O[H])O[H]

The same reaction in each source database:
- MetaCyc RXN-22353: boric acid [outside] => boric acid [inside]
- ModelSEED rxn39133 (TrnRxn_cpd09225): Boric acid [inside] = Boric acid [outside]
